Compound: Cefcapene pivoxil
KEGG compound C13141

Properties
* Formula: C23H29N5O8S2
* Exact mass: 567.1458
* Mol weight: 567.64

Classification
* Prodrugs [br08324.html]

Cross-references
* CAS: 105889-45-0
* PubChem: 585205
